Pyridoxal 5'-phosphate salvage in Paramagnetospirillum magneticum (strain ATCC 700264 / AMB-1) (Magnetospirillum magneticum)

Class: Cofactor metabolism

Sub-pathway: pyridoxal 5'-phosphate from pyridoxamine 5'-phosphate
Step 1 of 1: Pyridoxine/pyridoxamine 5'-phosphate oxidase, gene pdxH (amb0886), UniProt Q2W8Y5, EC 1.4.3.5
  pyridoxamine 5'-phosphate + O2 + H2O = pyridoxal 5'-phosphate + H2O2 + NH4(+) [RHEA:15817]
  pyridoxine 5'-phosphate + O2 = pyridoxal 5'-phosphate + H2O2 [RHEA:15149]
  Cofactors: FMN
  Evidence for the pathway: by sequence model

Sub-pathway: pyridoxal 5'-phosphate from pyridoxine 5'-phosphate
Step 1 of 1: Pyridoxine/pyridoxamine 5'-phosphate oxidase, gene pdxH (amb0886), UniProt Q2W8Y5, EC 1.4.3.5
  pyridoxamine 5'-phosphate + O2 + H2O = pyridoxal 5'-phosphate + H2O2 + NH4(+) [RHEA:15817]
  pyridoxine 5'-phosphate + O2 = pyridoxal 5'-phosphate + H2O2 [RHEA:15149]
  Cofactors: FMN
  Evidence for the pathway: by sequence model
